Organism: Alcaligenaceae
Source: RegPrecise 3
Regulator type: Transcription factor
Genomes: Bordetella bronchiseptica RB50 (2 genes); Bordetella petrii DSM 12804 (1 genes); Bordetella avium 197N (2 genes)
Most common sites: CAACTGTCATG-(10)-CAGGCCAGTGA-(15)-AAAGTGTACCG-(0)-GTACTGTACCG, TAACTGTCATG-(10)-CAGGCCAGTAA-(15)-AAAGTGTACCG-(0)-GTACTGTACTG, TAACTGTCATG-(10)-CAGGCCAGTGA-(15)-CAAGTGTATCG-(0)-GTACTGTATCG

Regulated gene orthologs, most conserved first:
- PF00892 (Permease of the drug/metabolite transporter (DMT) superfamily): 3 of 3 genomes (BB4263, Bpet0646, BAV2923)
- PF01810 (Transporter, LysE family): 2 of 3 genomes (BB4264, BAV2924)

Regulog: BAV2922 - Alcaligenaceae
Biological process: Metabolite transport
Regulator family: GntR/MocR
